One subsystem of Recon 2, a genome-scale metabolic model of Homo sapiens, version 2.04: 16 reactions and 25 genes.

reaction | equation | compartment | EC | gene rule | PMID
glutathione peroxidase (e) | 2 Reduced glutathione + Hydrogen peroxide → 2 H2O + Oxidized glutathione | extracellular space | 1.11.1.9 | (GPX3) or (GPX6) or (GPX7) or (GPX2) or (GPX1) | 3619451
gamma-glutamyltranspeptidase Glutathione metabolism EC:3.4.11.4 | H2O + Reduced glutathione ⇌ L-cysteinylglycine + L-glutamate(1-) | extracellular space | 3.4.11.4 | (GGT5 or GGT1 or GGTLC1 or GGT2P or LOC102724197 or GGT7 or GGT6) or ((GGT5 or GGT1 or GGTLC1 or GGT2P or LOC102724197 or GGT7 or GGT6) and GGTLC2) | 1968061, 3511062
alanyl aminopeptidase (cys-gly) (e) | H2O + L-cysteinylglycine → L-cysteine + Glycine | extracellular space | 3.4.11.2 | ANPEP | 6126478
alanyl aminopeptidase (cys-gly) | H2O + L-cysteinylglycine → L-cysteine + Glycine | cytosol | 3.4.11.1 | ANPEP | 12675513
Gamma-glutamylcysteine synthetase | ATP + L-glutamate(1-) + L-cysteine → ADP + H+ + phosphate + gamma-L-Glutamyl-L-cysteine | cytosol | 6.3.2.2 | (GCLC) and (GCLM) | -
glutathione synthetase | ATP + Glycine + gamma-L-Glutamyl-L-cysteine → ADP + H+ + phosphate + Reduced glutathione | cytosol | 6.3.2.3 | GSS | -
glutathione peroxidase | Hydrogen peroxide + 2 Reduced glutathione → 2 H2O + Oxidized glutathione | cytosol | 1.11.1.9 | (PRDX2) or (PRDX1) or (GPX2) or (GPX1) or (PRDX1) or (GPX1) or (PRDX1) or (PRDX2) or (GPX4) or (PRDX2) | 15802613, 17015272, 17015273
glutathione:NAD+ oxidoreductase Glutamate metabolism EC:1.8.1.7 | NAD+ + 2 Reduced glutathione ⇌ H+ + NADH + Oxidized glutathione | cytosol | 1.8.1.7 | GSR | 10781871, 12821209, 237878, 31912, 4380255, 8981046, 9621574
Glutathione transport into mitochondria | H2O [cytosol] + ATP [cytosol] + Reduced glutathione [cytosol] ⇌ ADP [cytosol] + H+ [cytosol] + phosphate [cytosol] + Reduced glutathione [mitochondrion] | several | - | - | -
glutathione peroxidase, mitochondria | Hydrogen peroxide + 2 Reduced glutathione → 2 H2O + Oxidized glutathione | mitochondrion | 1.11.1.9 | (PRDX3) or (PRDX3) or (GPX4) or (GPX1) | 12427732
glutathione:NAD+ oxidoreductase Glutamate metabolism EC:1.8.1.7 | NAD+ + 2 Reduced glutathione ⇌ H+ + NADH + Oxidized glutathione | mitochondrion | 1.8.1.7 | GSR | 10781871, 12821209, 237878, 31912, 4380255, 8981046, 9621574
g-glutamyltransferase (e) | L-alanine [cytosol] + Reduced glutathione [cytosol] → L-cysteinylglycine [extracellular space] + 5-L-Glutamyl-L-alanine [extracellular space] | several | 2.3.2.2 | (GGT3P) or (GGT1) or (GGT1) or (GGT1) | 15469854
gamma-glutamylcyclotransferase | 5-L-Glutamyl-L-alanine [extracellular space] → L-alanine [cytosol] + 5-oxoprolinate [cytosol] | several | 2.3.2.4 | GGCT | 2570694
5-Oxoproline amidohydrolase (ATP-hydrolysing) (ir) | 2 H2O + ATP + 5-oxoprolinate → ADP + H+ + phosphate + L-glutamate(1-) | cytosol | 3.5.2.9 | OPLAH | 9751079
gamma-glutamyltranspeptidase Glutathione metabolism EC:3.4.11.4 | H2O + Reduced glutathione ⇌ L-glutamate(1-) + L-cysteinylglycine | cytosol | 3.4.11.4 | (GGT5 or GGT1 or GGTLC1 or GGT2P or LOC102724197 or GGT7 or GGT6) or ((GGT5 or GGT1 or GGTLC1 or GGT2P or LOC102724197 or GGT7 or GGT6) and GGTLC2) | 1968061, 3511062
(5-L-Glutamyl)-L-amino-acid 5-glutamyltransferase (cyclizing) Glutathione metabolism EC:2.3.2.4 | gamma-L-Glutamyl-L-cysteine → L-cysteine + 5-oxoprolinate | cytosol | 2.3.2.4 | GGCT | 6137189

Genes: ANPEP, GGCT, GCLC, GCLM, PRDX2, PRDX1, GPX2, GPX1, GPX4, GPX3, GPX6, GPX7, PRDX3, GSS, GGT3P, GGT1, OPLAH, GSR, GGT5, GGTLC1, GGT2P, LOC102724197, GGT7, GGT6, GGTLC2

Subsystem: Glutathione metabolism